Organism: Canis lupus familiaris
Source: PhosphoSitePlus kinase-substrate dataset
Notation: residue and position, then seven residues on each side, with modifiable residues in lower case

Substrates (3):
- TJP2 (tight junction protein 2): S369 QLVVLRDsKQTLINI (in vivo and in vitro, human kinase)
- KCNK3 (potassium two pore domain channel subfamily K member 3): T373 TGLHSLStFRGLMKR (in vivo, human kinase)
- FXYD1 (FXYD domain containing ion transport regulator 1): S83 EEGTFRSsIRRLstR (in vitro, human kinase); S88 RSsIRRLstRRR___ (in vitro, human kinase); T89 SsIRRLstRRR____ (in vitro, human kinase)

Kinase: PRKCE (protein kinase C epsilon)
